Pathway figure: Oncolytic Newcastle Disease Virus for cancer therapy: old challenges and new directions.
Paper: Oncolytic Newcastle Disease Virus for cancer therapy: old challenges and new directions. Dmitriy Zamarin, et al. Future Microbiol. ;7(3):347-367. PMC4241685, F1
Automatic matches of the figure's words to Homo sapiens gene names (unchecked): MAPK9, MAPK11, PPBP, PF4, CXCL10, CXCL12, CXCL8, MAPK8, CXCL3, CCL5, CD58, IFNB1, MAPK13, MAPK12, CXCL1, CXCL2, TNFSF10, TNF, CXCL14, ICAM1, MAPK10, CXCL6, CXCL13, CXCL5, MAPK1, MAPK3, CXCL11, MAPK14, CXCL9

Caption: Cytolytic activity of NDV in cancer cells proceeds through direct and indirect mechanisms. The direct mechanisms include formation of multinucleated syncytia, activation of the extrinsic apoptotic pathway, activation of the intrinsic apoptotic pathway, activation of ER stress pathway, and involvement of MAPK pathways. The indirect mechanisms include secretion of proinflammatory cytokines and chemokines, which recruit mediators of both innate and adaptive immune responses such as NK cells, lymphocytes, and macrophages. Anti-tumor immune responses are further facilitated by the enhanced adhesion of leukocytes through binding to the viral glycoproteins expressed on the surface of infected cells, by upregulation of MHC and cell adhesion molecules, which serve to activate tumor-specific lymphocytes, and by activation of macrophages. MHC: major histocompatibility complex, LFA-3: lymphocyte function-associated antigen-3, ICAM-1: intercellular adhesion molecule-1, IFNβ: interferon β, RANTES: regulated upon activation, normal T cell expressed and secreted, IP-10: interferon gamma-induced protein-10, ADA: adenosine deaminase, iNOS: inducible nitric oxide synthase, TNFα: tumor necrosis factor α, TRAIL: TNF-related apoptosis-inducing ligand.
